Ortholog: uncharacterized protein
KEGG ortholog K09141

Functional classification:
KEGG Orthology (KO) > Not Included in Pathway or Brite > Poorly characterized > Function unknown

Cross-references:
COG: COG2078
